cypermethrin
Macaca mulatta, Comparative Toxicogenomics Database, MeSH C017160

Interactions in context:
- [Okadaic Acid co-treated with cypermethrin] results in increased phosphorylation of MAPT protein (PMID 7723735)
